SynGO synapse annotation of Chrna6
GO-CAM causal activity model. Organism: Mus musculus.
Rationale: Detection of nAchRs subunits in sub synaptic fractions of rodent striatal synaptosomes with Western Blot 22/11/2017 Pim - The authors mention enrichment of AZ, but I allow annotation to the less specific term presynaptic membrane to reflect the dirty nature of the preparation. - Based on the known transmembrane topology of the protein, the "integral component of ... membrane" term was chosen.. Experimental description: The animals used in this work were male Wistar rats (10-14 weeks old) and male C57BL/6 mice (10-12 weeks old) obtained from Charles River (Barcelona, Spain).
Gene products: Chrna6

Annotated activities:
1. activity of Chrna6 [cell fractionation, immunodetection assay, qualitative western immunoblotting: PMID 24607281]
   occurs in: presynaptic membrane (part of striatum) [PMID 24607281]